FunHoP: Enhanced Visualization and Analysis of Functionally Homologous Proteins in Complex Metabolic Networks
FunHoP: Enhanced Visualization and Analysis of Functionally Homologous Proteins in Complex Metabolic Networks. Kjersti Rise, et al. Genomics Proteomics Bioinformatics. 2021 Oct;19(5):848-859. PMC9170767, F3

Pathway of histidine metabolismA. Original pathway colored by differential gene expression on a log-scale. B. Expanded pathway colored by differential gene expression. C. Expanded pathway colored by RNA-seq read counts. D. Aggregated pathway colored by differential gene expression at the node level.

Candidate Homo sapiens genes, from OCR of the figure and alias matching: CHIA, MGA, CAT
